3-O-phospho-alpha-D-Man-(1->2)-alpha-D-Man-(1->2)-[alpha-D-Man-(1->3)-alpha-D-Man-(1->3)-alpha-D-Man-(1->2)-alpha-D-Man-(1->2)](n)-alpha-D-Man-(1->3)-alpha-D-Man-(1->3)-alpha-D-Man-(1->3)-alpha-D-GlcNAc-di-trans,octa-cis-undecaprenyl diphosphate (cpd43495) in ModelSEED biochemistry

Formed in:
- ATP + alpha-D-Man-(1->2)-alpha-D-Man-(1->2)-[alpha-D-Man-(1->3)-alpha-D-Man-(1->3)-alpha-D-Man-(1->2)-alpha-D-Man-(1->2)](n)-alpha-D-Man-(1->3)-alpha-D-Man-(1->3)-alpha-D-Man-(1->3)-alpha-D-GlcNAc-di-trans,octa-cis-undecaprenyl diphosphate <=> ADP + H+ + 3-O-phospho-alpha-D-Man-(1->2)-alpha-D-Man-(1->2)-[alpha-D-Man-(1->3)-alpha-D-Man-(1->3)-alpha-D-Man-(1->2)-alpha-D-Man-(1->2)](n)-alpha-D-Man-(1->3)-alpha-D-Man-(1->3)-alpha-D-Man-(1->3)-alpha-D-GlcNAc-di-trans,octa-cis-undecaprenyl diphosphate (rxn51159)
Consumed in:
- S-Adenosyl-L-methionine + 3-O-phospho-alpha-D-Man-(1->2)-alpha-D-Man-(1->2)-[alpha-D-Man-(1->3)-alpha-D-Man-(1->3)-alpha-D-Man-(1->2)-alpha-D-Man-(1->2)](n)-alpha-D-Man-(1->3)-alpha-D-Man-(1->3)-alpha-D-Man-(1->3)-alpha-D-GlcNAc-di-trans,octa-cis-undecaprenyl diphosphate <=> S-Adenosyl-homocysteine + 3-O-methylphospho-alpha-D-Man-(1->2)-alpha-D-Man-(1->2)-[alpha-D-Man-(1->3)-alpha-D-Man-(1->3)-alpha-D-Man-(1->2)-alpha-D-Man-(1->2)](n)-alpha-D-Man-(1->3)-alpha-D-Man-(1->3)-alpha-D-Man-(1->3)-alpha-D-GlcNAc-di-trans,octa-cis-undecaprenyl diphosphate (rxn50530)